JWS Online model alexander1


The SBML for this model was obtained from the BioModels database (BioModels ID: BIOMD0000000289) Biomodels notes: Reproduction of the results in the first row of Fig. 2 of the original publication. The time course was integrated using Copasi 4.6. JWS Online curation: This model was curated by reproducing the figures as described in the BioModels Notes. No additional changes were made.

Self-tolerance and autoimmunity in a regulatory T cell model.

  • HK Alexander
  • Lindi M Wahl
Bull. Math. Biol. 2011; 73 (1): 33
Abstract
The class of immunosuppressive lymphocytes known as regulatory T cells (Tregs) has been identified as a key component in preventing autoimmune diseases. Although Tregs have been incorporated previously in mathematical models of autoimmunity, we take a novel approach which emphasizes the importance of professional antigen presenting cells (pAPCs). We examine three possible mechanisms of Treg action (each in isolation) through ordinary differential equation (ODE) models. The immune response against a particular autoantigen is suppressed both by Tregs specific for that antigen and by Tregs of arbitrary specificities, through their action on either maturing or already mature pAPCs or on autoreactive effector T cells. In this deterministic approach, we find that qualitative long-term behaviour is predicted by the basic reproductive ratio R(0) for each system. When R(0)<1, only the trivial equilibrium exists and is stable; when R(0)>1, this equilibrium loses its stability and a stable non-trivial equilibrium appears. We interpret the absence of self-damaging populations at the trivial equilibrium to imply a state of self-tolerance, and their presence at the non-trivial equilibrium to imply a state of chronic autoimmunity. Irrespective of mechanism, our model predicts that Tregs specific for the autoantigen in question play no role in the system's qualitative long-term behaviour, but have quantitative effects that could potentially reduce an autoimmune response to sub-clinical levels. Our results also suggest an important role for Tregs of arbitrary specificities in modulating the qualitative outcome. A stochastic treatment of the same model demonstrates that the probability of developing a chronic autoimmune response increases with the initial exposure to self antigen or autoreactive effector T cells. The three different mechanisms we consider, while leading to a number of similar predictions, also exhibit key differences in both transient dynamics (ODE approach) and the probability of chronic autoimmunity (stochastic approach).

1.0 item
86400.0 second
1.1574074074074073e-05 second^(-1.0)
1.1574074074074073e-05 second^(-1.0) item^(-1.0)
1.0 dimensionless
Compartments (id, dimensions, size)
body 3.0 1.0
Species (id, initial quantity, compartment)
A 1.0 body
A_im 0.0 body
E 0.0 body
G 100000000.0 body
R 0.0 body

Reactions (id, equation, then rate law)
r10 r10: A suppression by Tregs of other specificity A > ∅

b1 * A
r11 r11: A suppression by R A > ∅

sigma1 * A * R
r1a r1a: self-antigen uptake G > ∅

v * G
r1b r1b: pAPC maturation A_im > A

f * v * G
r2 r2: self-antigen release triggered by E ∅ > G

gamma * E
r3 r3: R activation by A ∅ > R

beta * A
r4 r4: R activation by A and E ∅ > R

pi1 * E * A
r5 r5: E generation by A ∅ > E

lambdaE * A
r6 r6: A death A > ∅

muA * A
r7 r7: R death R > ∅

muR * R
r8 r8: E death E > ∅

muE * E
r9 r9: G clearance G > ∅

muG * G

Global parameters

Id Value
R0 <assignment rule> dimensionless
b1 0.25 per_day
beta 200.0 per_day
f 0.0001 dimensionless
gamma 2000.0 per_day
lambdaE 1000.0 per_day
mA <assignment rule> per_day
mG <assignment rule> per_day
muA 0.25 per_day
muE 0.25 per_day
muG 5.0 per_day
muR 0.25 per_day
pi1 0.016 per_day_per_item
sigma1 3e-06 per_day_per_item
v 0.0025 per_day

Local parameters

Id Value Reaction

Assignment rules

R0 = f * v * lambdaE * gamma / (mG * mA * muE)
mG = muG + v
mA = b1 + muA

Rate rules

Algebraic rules

Trigger Assignments